Organism: Erythrobacter litoralis (strain HTCC2594)

Member: Glucose-6-phosphate isomerase, gene pgi (ELI_04850), UniProt Q2NB79, EC 5.3.1.9
  alpha-D-glucose 6-phosphate = beta-D-fructose 6-phosphate [RHEA:11816]
  Location: Cytoplasm
  Evidence for the pathway: by sequence model

Pathway: gluconeogenesis (carbohydrate biosynthesis) in Erythrobacter litoralis (strain HTCC2594).
